GINsim logical model, repository sybila/biodivine-boolean-models: Notch__Pathway_12Jun2013

Publication: PMID 8633240, PMID 15128668, PMID 9733574, PMID 8076205, PMID 19896355, PMID 22868267

Notch signaling is involved in the modulation of Twist expression and the subdivision of the 
mesoderm into high and low domain of Twist. The binding of Delta leads to the cleavage and the release of the Notch intracellular domain NICD. 
During mesoderm specification, NICD can inhibit Twist by forming a complex with EMC, or in 
combination with Enhancer of split and Suppressor of hairless proteins. 
In this regard, we modeled the effect of Notch pathway on Twist expression. Our defined initial 
states reproduce biological data during mesoderm specification. When Delta is ON (high or 
medium signaling), the level of Twist expression can decrease from 2 to 1 or 0. When Delta is 
OFF (no signaling), Twist is expressed at its maximal level 2.


Species
- Notch: levels 0-1. Notch is ubiquitously expressed during gastrulation. It is activated by Delta (DL) and Serrate (SER). Notch null  embryos, lacking both maternally contributed and zygotically expressed Notch, fail to modulate Twist  expression into low and high mesoderm domains at stage 10, resulting in maintained uniform high Twist levels.  Notch signaling acts as a transcriptional switch that alleviates Su(H)-mediated repression and converts Su(H)  from a transcriptional repressor into a transcriptional activator. Furthermore, Su(H) could affect Twist expression through a multi-layer mechanism that includes
- Daughterless: symbol Da; levels 0-1; fixed. Daughterless (DA) is ubiquitously expressed throughout development (Cronmiller et al., 1993) and is required to  maintain high Twist expression throughout the mesoderm during gastrulation. Loss- and gain-of-function experiments indicated that DA is a critical regulator of Twist in the early mesoderm and that inhibition of DA activity is required for proper Twist modulation (Castanon et al., 2001). Expressed at high levels in the early mesoderm, EMC has been shown to genetically and biochemically interact with DA, thereby providing a mechanism for inhibiting DA activity (Tapanes-Castillo et al.
- Twist: symbol Twi; levels 0-2. Twist mutant embryo develop no mesoderm (Furlong, 2001).  Wingless and Sloppy paired are required to generate higher levels of twist expression (Bodmer et al 1990; Baylies et al 1996; Reichmann et al 1997). Twist activity is required for the formation of most body wall muscle.
- Dl: symbol Delta; levels 0-1; fixed. The Notch ligand Delta is expressed throughout the mesoderm at late stage 9 and stage 10 (Kooh et al., 1993, Majumder et al., 2012; Guruharsha et al., 2012).
- Ski Interacting Protein: symbol Bx42; levels 0-1; fixed. Bx42 (SKIP (Ski-interacting protein) in mammals)  is a transcriptional co-regulator and component of spliceosome  that is recruited to promoters regulated by NICD. Mam in turn recruits the histone acetylase P300, which  promotes assembly of initiation and elongation complexes (Negeri et al., 2002).
- Notch: symbol Nicd; levels 0-1. A proteolytic processing mediates the release of the Notch intracellular domain (NICD), which enters the nucleus and interacts with the DNA-binding CSL  protein (Su(H) in the model).  Pan-mesodermal expression of a constitutively activated form of Notch (Nintra) has an effect opposite to that of a complete loss of Notch function: fewer cells express high Twist levels.  Mastermind (MAM) and other transcription factors are recruited to the CSL complex, whereas co-repressors are  released (probably GRO, CtTB). The assembly of the co-activator complex results in turnover of NICD.  In the absence o
- Enhancer of split: symbol E_Spl; levels 0-2. Enhancer of split (E(SPL)) bHLH proteins are Notch-regulated transcriptional repressors. They directly bind  promoters, recruit co-repressors, and repress transcription. In addition, these proteins interact with other promoter- bound bHLH proteins expressed throughout the mesoderm at uniform low levels. At stage 10, Df(3R)E(SPL) mutant embryos maintained uniform high Twist expression throughout the mesoderm.  Like Notch null mutants, Df(3R)E(SPL) mutant embryos do not modulate Twist into low and high domains.  Mesodermally expressed E(SPL) genes repress Twist at stage 10.
- extra macrochaetae: symbol Emc; levels 0-1. In the embryonic mesoderm, Extra Macrochaetae (EMC) is expressed uniformly during gastrulation until stage 10.
- Mastermind: symbol Mam; levels 0-1; fixed. The co-activator Mastermind (MAM) is required to activate transcription.  MAM proteins from different species share little sequence homology apart from a N-terminal region that forms an  extended‚ helical domain that contacts CSL and the Ank domain of NICD, thereby enabling the formation of a  trimeric complex. This complex triggers the transcription of Notch target genes. Helms et al., 1999; Morel et al., 2001; Cave et al., 2008.
- Hairless: symbol H; levels 0-1; fixed. Hairless antagonizes Notch signalling by recruiting GRO and CtBP (Nagel et al., 2005, Maier et al., 2008, Johnson et  al., 2011, Nagel et al., 2011).
- Suppressor of Hairless: symbol Su_H; levels 0-1; fixed. Supressor of Hairless (Su(H)) null mutant embryos modulate Twist levels properly and exhibit the low and  high Twist pattern characteristic of wild-type embryos at stage 10.  The pan-mesodermal expression of a constitutively trans-activating form of Su(H), Su(H)-VP16, leads to an  expansion of the high Twist domain, a process involving Su(H).  The Notch null phenotype results from the loss of a transcriptional switch that converts Su(H) from a constitutive repressor into an activator.
- Groucho: symbol Gro; levels 0-1; fixed. Groucho is a co-repressor recruited by CSL proteins in the absence of Notch signalling.  Nagel et al., 2007, Nagel et al., 2011, Kurth et al., 2011; Turki-Judeh et al., 2012.
- p300: levels 0-1; fixed. The histone acetylase P300 promotes the assembly of initiation and elongation complexes, once it is recruited by  MAM on NICD regulated promotors. Takizawa et al., 2003, Tapanes-Castillo et al., 2004).
- C-terminal Binding Protein: symbol CtBP; levels 0-1; fixed. In the absence of Notch activity, CSL proteins (CBF1, Su(H) and LAG-1) recruit co-repressors.  The adaptor Hairless (H) tethers the more global repressors Groucho and C-terminal binding protein (CtBP), which  recruit histone deacetylases. Nagel et al., 2005; Nagel et al., 2007, Nagel et al., 2011; Kurth et al., 2011.

Logical rules
- Notch: level 1 if Delta:1; otherwise 0
   inputs: Dl (activates)
   PMID 15128668, PMID 1690605
- Twist: level 2 if Da and not Emc and E_Spl; level 2 if Da and Emc and not E_Spl; level 2 if Da and not Emc and not E_Spl; level 1 if Da and Emc and E_Spl:1 and not E_Spl:2; otherwise 0
   inputs: Daughterless (activates), Enhancer of split (inhibits), Enhancer of split (activates), extra macrochaetae (inhibits)
   PMID 1982429, PMID 9362473, PMID 11076769, PMID 9435291, PMID 8633240, PMID 10355030
- Notch (Nicd): level 1 if Notch:1; otherwise 0
   inputs: Notch (activates)
- Enhancer of split: level 2 if Nicd and Mam and not H and not Gro and not CtBP; level 1 if not (Nicd and Mam); otherwise 0
   inputs: Ski Interacting Protein (activates), Notch (Nicd) (activates), Mastermind (activates), Hairless (inhibits), Suppressor of Hairless (regulates), Groucho (inhibits), p300 (activates), C-terminal Binding Protein (inhibits)
   PMID 10370119, PMID 15128668, PMID 20458100, PMID 22949507, PMID 23213460
- extra macrochaetae: level 1 if Nicd:1; otherwise 0
   inputs: Notch (Nicd) (activates)
   PMID 1690604